Ortholog: latherin
KEGG ortholog K27352
Symbol: LATH
